Eptifibatide
Homo sapiens, Comparative Toxicogenomics Database, MeSH D000077542

Eptifibatide results in increased expression of protein:
- CRP, F2, IL6 (PMID 16391376)

Eptifibatide results in decreased expression of protein:
- CD40LG (PMID 16391376)

Effects on cell and tissue processes:
- Eptifibatide inhibits the reaction [sodium arsenite results in increased positive regulation of platelet aggregation], in Cell Line, Tumor, Blood Platelets (PMID 30428081)
